Organism: Arabidopsis thaliana (Mouse-ear cress)

Member: Geranylgeranyl diphosphate reductase, chloroplastic, gene CHLP (At1g74470), UniProt Q9CA67, EC 1.3.1.83
  phytyl diphosphate + 3 NADP(+) = geranylgeranyl diphosphate + 3 NADPH + 3 H(+) [RHEA:26229]
  Location: Plastid, chloroplast membrane
  Function: Catalyzes the reduction of geranylgeranyl diphosphate to phytyl diphosphate, providing phytol for both tocopherol and chlorophyll synthesis.
Member: Homogentisate phytyltransferase 1, chloroplastic, gene HPT1 (At2g18950), UniProt Q8VWJ1, EC 2.5.1.115
  phytyl diphosphate + homogentisate + H(+) = 2-methyl-6-phytyl-1,4-benzene-1,4-diol + CO2 + diphosphate [RHEA:37975] PMID:16989822
  Location: Plastid, chloroplast membrane; Multi-pass membrane protein
Member: Tocopherol cyclase, chloroplastic, gene VTE1 (At4g32770), UniProt Q94FY7, EC 5.5.1.24
  delta-tocopherol = 2-methyl-6-phytyl-1,4-benzene-1,4-diol [RHEA:37987]
  gamma-tocopherol = 2,3-dimethyl-6-phytylbenzene-1,4-diol [RHEA:37983]
  delta-tocotrienol = 6-geranylgeranyl-2-methylbenzene-1,4-diol [RHEA:38015]
  gamma-tocotrienol = 6-geranylgeranyl-2,3-dimethylbenzene-1,4-diol [RHEA:38023]
  Location: Plastid, chloroplast, plastoglobule
  Function: Involved in the synthesis of both tocopherols and tocotrienols (vitamin E), which presumably protect photosynthetic complexes from oxidative stress. Catalyzes the conversion of 2-methyl-6-phytyl-1,4-hydroquinone and 2,3-dimethyl-5-phytyl-1,4-hydroquinone (DMPQ) to delta- and gamma-tocopherol respectively. Also converts 2,3-dimethyl-5-geranylgeranyl-1,4-hydroquinone (DMGQ) to gamma-tocotrienol.
Member: 2-methyl-6-phytyl-1,4-hydroquinone methyltransferase, chloroplastic, gene VTE3 (At3g63410), UniProt Q9LY74, EC 2.1.1.295
  2-methyl-6-phytyl-1,4-benzene-1,4-diol + S-adenosyl-L-methionine = 2,3-dimethyl-6-phytylbenzene-1,4-diol + S-adenosyl-L-homocysteine + H(+) [RHEA:37979] PMID:14508009
  2-methyl-6-(all-trans-nonaprenyl)benzene-1,4-diol + S-adenosyl-L-methionine = plastoquinol-9 + S-adenosyl-L-homocysteine + H(+) [RHEA:37999] PMID:14508009
  6-geranylgeranyl-2-methylbenzene-1,4-diol + S-adenosyl-L-methionine = 6-geranylgeranyl-2,3-dimethylbenzene-1,4-diol + S-adenosyl-L-homocysteine + H(+) [RHEA:38007] PMID:14508009
  Location: Plastid, chloroplast inner membrane; Single-pass membrane protein
  Function: Involved in a key methylation step in both tocopherols (vitamin E) and plastoquinone synthesis. Catalyzes the conversion of 2-methyl-6-phytyl-1,4-hydroquinone (MPBQ) to 2,3-dimethyl-6-phytyl-1,4-hydroquinone (DMPQ, a substrate for tocopherol cyclase), and 2-methyl-6-solanyl-1,4-benzoquinone (MSBQ) to plastoquinone.
Member: Tocopherol O-methyltransferase, chloroplastic, gene VTE4 (At1g64970), UniProt Q9ZSK1, EC 2.1.1.95
  gamma-tocopherol + S-adenosyl-L-methionine = (+)-alpha-tocopherol + S-adenosyl-L-homocysteine + H(+) [RHEA:24012] PMID:9851934
  delta-tocotrienol + S-adenosyl-L-methionine = beta-tocotrienol + S-adenosyl-L-homocysteine + H(+) [RHEA:38091] PMID:9851934
  gamma-tocotrienol + S-adenosyl-L-methionine = alpha-tocotrienol + S-adenosyl-L-homocysteine + H(+) [RHEA:38095] PMID:9851934
  delta-tocopherol + S-adenosyl-L-methionine = beta-tocopherol + S-adenosyl-L-homocysteine + H(+) [RHEA:37991] PMID:9851934
  Location: Plastid, chloroplast
Member: Phytol kinase 1, chloroplastic, gene VTE5 (At5g04490), UniProt Q9LZ76, EC 2.7.1.182
  phytol + CTP = phytyl phosphate + CDP + H(+) [RHEA:38055] PMID:16361393
  Location: Plastid, chloroplast membrane; Multi-pass membrane protein
  Function: Kinase involved in the activation and reutilization of phytol from chlorophyll degradation in plant metabolism, including tocopherol biosynthesis. Catalyzes the conversion of phytol to phytol monophosphate (PMP) in the presence of CTP or UTP. No activity with ATP or GTP as phosphoryl donor.
  Evidence for the pathway: experimental (PMID:16361393, PMID:26452599)
Member: Protein VTE6, chloroplastic, gene VTE6 (At1g78620), UniProt Q9SYM0, EC 2.7.4.-
  phytyl phosphate + a ribonucleoside 5'-triphosphate => phytyl diphosphate + a ribonucleoside 5'-diphosphate [RHEA:38099] PMID:26452599
  phytyl phosphate + CTP => phytyl diphosphate + CDP [RHEA:49276] PMID:26452599
  Location: Plastid, chloroplast membrane; Multi-pass membrane protein
  Function: Phytyl-phosphate kinase catalyzing the conversion of phytyl-monophosphate to phytyl-diphosphate (PubMed:26452599). Involved in the activation and reutilization of phytol from chlorophyll degradation in plant metabolism, including tocopherol (vitamin E) biosynthesis (PubMed:26452599). Involved in the biosynthesis of phylloquinone (vitamin K), which is required for the photosystem I (PSI) complex stability (PubMed:28007557).
  Evidence for the pathway: experimental (PMID:26452599)

Pathway: tocopherol biosynthesis (cofactor biosynthesis) in Arabidopsis thaliana (Mouse-ear cress).
